MNXR157546: Spontaneous conversion

Reaction: GDP-(2S,3S,6R)-3-hydroxy-5-imino-6-methyloxane (MNXM1093012) + H2O (WATER) = GDP-4-dehydro-3,6-dideoxy-alpha-D-mannose (MNXM1093013) + NH4(+) (MNXM729302)
Not balanced or not checked.

The same reaction in each source database:
- BiGG GDPDDMANDS_2 (Spontaneous conversion): Ammonium + GDP-4-dehydro-3,6-dideoxy-alpha-D-mannose = H2O H2O + GDP-(2S,3S,6R)-3-hydroxy-5-imino-6-methyloxane
